Exportin
Organism: Homo sapiens
Source: UniProt family, family

Members (7):
RANBP17, XPO1, XPO4, XPO5, XPO6, XPO7, XPOT